Ribosome-associated protein quality control

Organism: Plasmodium falciparum 3D7
Source: Malaria Parasite Metabolic Pathways (MPMP)

Category: Genetic Information Processing > Translation

Proteins in the map:
- CDC48 (EC 3.6.4.6): PF3D7_0711000 (AAA family ATPase, CDC48 subfamily)
- Dom34: PF3D7_0722100 (protein pelota homolog, putative)
- eF1A: PF3D7_1123400 (eukaryotic peptide chain release factor GTP-binding subunit, putative, erf3); PF3D7_1357000 (elongation factor 1-alpha); PF3D7_1357100 (elongation factor 1-alpha)
- eRF1 (EC 3.1.1.29): PF3D7_0212300 (eukaryotic peptide chain release factor subunit 1, putative; ERF1); PF3D7_0932400 (peptide chain release factor 1); PF3D7_1428600 (peptide chain release factor 1)
- eRF2 (EC 3.1.1.29): PF3D7_0409700 (peptide chain release factor 2, putative)
- eRF2: PF3D7_0701300 (rifin, pseudogene)
- Hbs1: PF3D7_1357000 (elongation factor 1-alpha)
- Ltn1 (EC 6.3.2.19): PF3D7_0312100 (E3 ubiquitin-protein ligase, putative)
- NEMF: PF3D7_1202600 (nuclear export mediator factor nemf, putative)
- Rli1: PF3D7_1368200 (ABC transporter E family member 1, putative)
- Ub: PF3D7_0815700 (apicoplast ubiquitin-like protein aubl); PF3D7_0922100 (ubiquitin-like protein, putative); PF3D7_1132000 (ubiquitin-like protein, putative); PF3D7_1314800 (ubiquitin-like protein, putative); PF3D7_1365900 (ubiquitin-60S ribosomal protein L40)
